Candidate Homo sapiens genes, from OCR of the figure and alias matching: GPI, TPI1, GAPDH, GLDC, TDH, GCAT

Caption: Metabolism in pluripotent stem cells. (A) Glucose flux increases with the increase in GLUT1/3 expression, and the hexokinase (HK) and phosphofructokinase 1 (PFK1) enzymes become activated to sharply increase glycolytic flux. As a result, flux into the pentose phosphate pathway (PPP) for nucleotide synthesis increases. (B) ATP synthesis is more dependent on the reactions carried out by glycolytic phosphoglycerate kinases (PGKs) and pyruvate kinases (PKs), and is decoupled from O2 consumption by the mitochondrial electron transport chain (ETC). (C) Activation of threonine dehydrogenase (TDH), glycine C-acetyltransferase (GCAT) and glycine decarboxylase (GLDC) promotes Thr-Gly catabolism to feed the folate one-carbon (1C) pool, which in turn fuels S-adenosylmethionine (SAM) and nucleotide synthesis to maintain pluripotency and proliferation. Ac-CoA, acetyl coenzyme A; F6P, fructose-6-phosphate; FBP, fructose-1,6-bisphosphate; G6P, glucose-6-phosphate; GAPDH, glyceraldehyde-3-phosphate dehydrogenase; GPI, glucose-6-phosphate isomerase; LDHA, lactate dehydrogenase A; OAA, oxaloacetate; PC, pyruvate carboxylase; PDH, pyruvate dehydrogenase complex; PK, pyruvate kinase; TPI1, triosephosphate isomerase.
Paper: Stem cell metabolism in tissue development and aging. Ng Shyh-Chang, et al. Development. 2013 Jun 15;140(12):2535-2547. PMC3666381, F2
Pathway figure: Metabolism in pluripotent stem cells
